MPPH1
Homo sapiens, PhosphoSitePlus disease-associated sites

Proteins with other changes (1):
- CCND2 (cyclin D2): T280-p mutation of site; PMID 24705253
